MNXR188483: NAD kinase GTP

Reaction: GDP + H(+) + NADP(+) = GTP + NAD(+)
Mass and charge balanced.
Compounds:
- GDP (MNXM1103285; chebi:58189), C10H12N5O11P2, charge -3, SMILES NC1=NC2=C(N=CN2[C@@H]2O[C@H](COP(=O)([O-])OP(=O)([O-])[O-])[C@@H](O)[C@H]2O)C(=O)N1
- H(+) (MNXM1; mnx:PROTON), H, charge 1, SMILES [H+]
- NADP(+) (MNXM5; chebi:58349), C21H25N7O17P3, charge -3, SMILES NC(=O)C1=CC=C[N+]([C@@H]2O[C@H](COP(=O)([O-])OP(=O)([O-])OC[C@H]3O[C@@H](N4C=NC5=C4N=CN=C5N)[C@H](OP(=O)([O-])[O-])[C@@H]3O)[C@@H](O)[C@H]2O)=C1
- GTP (MNXM1103553; chebi:37565), C10H12N5O14P3, charge -4, SMILES NC1=NC2=C(N=CN2[C@@H]2O[C@H](COP(=O)([O-])OP(=O)([O-])OP(=O)([O-])[O-])[C@@H](O)[C@H]2O)C(=O)N1
- NAD(+) (MNXM8; chebi:57540), C21H26N7O14P2, charge -1, SMILES NC(=O)C1=CC=C[N+]([C@@H]2O[C@H](COP(=O)([O-])OP(=O)([O-])OC[C@H]3O[C@@H](N4C=NC5=C4N=CN=C5N)[C@H](O)[C@@H]3O)[C@@H](O)[C@H]2O)=C1
EC numbers: 2.7.1.23 (NAD(+) kinase)

The same reaction in each source database:
- BiGG NADK1 (NAD kinase GTP): GDP C10H12N5O11P2 + H+ + Nicotinamide adenine dinucleotide phosphate = GTP C10H12N5O14P3 + Nicotinamide adenine dinucleotide
- Rhea 75171: GTP + NAD(+) = GDP + NADP(+) + H(+)
- ModelSEED rxn10056 (NAD kinase (GTP); NADK1): NAD + GTP = NADP + GDP + H+
